A drug

## Properties
* Formula: C61H88N18O21S2. H2SO4
* Exact mass: 1570.5487
* Mol weight: 1571.68

## Efficacy
* Antineoplastic

This drug is Peplomycin sulfate (JP19/USAN).
KEGG drug D02063
Also called: Pepleo (TN)

## Classification
* Drugs listed in the Japanese Pharmacopoeia > Chemicals

## Comment
* DNA synthesis inhibitor
* Chemical structure group: DG01422

## Cross-references
* CAS: 70384-29-1
* PubChem: 7849125
* LigandBox: D02063
* J-GLOBAL: J290.744E
